Curated chemical-gene interactions, Comparative Toxicogenomics Database
Organism: Homo sapiens

The compound results in decreased activity of protein:
- AR, ESR1, NR1H4 (PMID 25257666)
- CYP1A2 (PMID 10805063)
- CYP2J2 (PMID 30965050)

The compound results in decreased expression of protein:
- EDN1 (PMID 8742913)

The compound results in increased activity of protein:
- NR1H4 (PMID 25257666)

Interactions in context:
- the compound inhibits the reaction [ABCB1 protein results in increased transport of Digoxin] (PMID 11895100)
- the compound inhibits the reaction [GSTA3 protein results in increased metabolism of 1-chloro-2,4-dinitrobenzene-glutathione conjugate] (PMID 23769903)
- the compound inhibits the reaction [GSTP1 protein results in increased metabolism of 1-chloro-2,4-dinitrobenzene-glutathione conjugate] (PMID 23769903)
- the compound inhibits the reaction [pregna-4,17-diene-3,16-dione results in decreased activity of NR1H4 protein] (PMID 25257666)

Effects on cell and tissue processes:
- the compound results in increased negative regulation of cell population proliferation, in Hep G2 Cells (PMID 32522578)
- the compound results in increased positive regulation of cell death, in HEK293 Cells (PMID 25257666)
- [the compound co-treated with Propranolol] results in decreased regulation of blood pressure, in Blood Vessels (PMID 2826066)
- the compound results in decreased regulation of blood pressure, in Cardiovascular System (PMID 11718496, 12578880)
- the compound results in decreased regulation of blood pressure, in Arteries (PMID 1289100, 3544754, 7947377)
- the compound results in decreased regulation of blood pressure, in Blood Vessels (PMID 2096212, 9056681, 9118169)
- the compound results in decreased regulation of blood pressure, in Brachial Artery (PMID 2329180)
- the compound results in decreased regulation of blood pressure, in Coronary Sinus (PMID 2329180)
- the compound results in increased regulation of heart rate, in Heart (PMID 1289100, 2096212, 2826066)
- the compound results in increased vasodilation, in Blood Vessels (PMID 7947377, 9194537)

Compound: Nisoldipine (MeSH D015737)
